Organism: Homo sapiens

Ligands in cell-cell communication lists:
LIPH (Lipase member H): listed by Baccin 2019 (via LIANA), CellTalkDB, Cellinker (via LIANA), EMBRACE (via LIANA), HPMR (via LIANA), LIANA consensus, LRdb, NicheNet v1, NicheNet v2, OmniPath ligrecextra, Ramilowski 2015, connectomeDB2020, iTALK; secreted ligand; literature supported; stimulation; PMID 16192275, 9525886
LPA (Apolipoprotein(a)): listed by CellTalkDB, LIANA consensus, NicheNet v2; PMID 25849892
(-)-Morphine: listed by MetaLinksDB; metabolite binding; score 382
2-Arachidonyl Glycerol ether: listed by MetaLinksDB; metabolite binding; score 205
ADGRE5 (Adhesion G protein-coupled receptor E5): listed by OmniPath ligrecextra
AGT (Angiotensinogen): listed by NicheNet v1; predicted
ANXA1 (Annexin A1): listed by NicheNet v1; predicted
APLN (Apelin): listed by NicheNet v1; predicted
APP (Amyloid-beta precursor protein): listed by NicheNet v1; predicted
AVP (Vasopressin-neurophysin 2-copeptin): listed by NicheNet v1; predicted
Acetaldehyde: listed by MetaLinksDB; metabolite binding; score 322
Acetylcholine: listed by MetaLinksDB; metabolite activation; score 921
Adenosine: listed by MetaLinksDB; metabolite binding; score 933
Alfentanil: listed by MetaLinksDB; metabolite binding; score 273
Amitriptyline: listed by MetaLinksDB; metabolite binding; score 286
Amoxapine: listed by MetaLinksDB; metabolite binding; score 214
Amphetamine: listed by MetaLinksDB; metabolite binding; score 275
Anandamide: listed by MetaLinksDB; metabolite binding; score 211
C3 (Complement C3): listed by NicheNet v1; predicted
C5 (Complement C5): listed by NicheNet v1; predicted
CCK (Cholecystokinin): listed by NicheNet v1; predicted
CCL19 (C-C motif chemokine 19): listed by NicheNet v1; predicted
CCL20 (C-C motif chemokine 20): listed by NicheNet v1; predicted
CCL21 (C-C motif chemokine 21): listed by NicheNet v1; predicted
CCL25 (C-C motif chemokine 25): listed by NicheNet v1; predicted
CCL27 (C-C motif chemokine 27): listed by NicheNet v1; predicted
CCL28 (C-C motif chemokine 28): listed by NicheNet v1; predicted
CCL5 (C-C motif chemokine 5): listed by NicheNet v1; predicted
CORT (Cortistatin): listed by NicheNet v1; predicted
CXCL10 (C-X-C motif chemokine 10): listed by NicheNet v1; predicted
CXCL11 (C-X-C motif chemokine 11): listed by NicheNet v1; predicted
CXCL12 (Stromal cell-derived factor 1): listed by NicheNet v1; predicted
CXCL13 (C-X-C motif chemokine 13): listed by NicheNet v1; predicted
CXCL16 (C-X-C motif chemokine 16): listed by NicheNet v1; predicted
CXCL2 (C-X-C motif chemokine 2): listed by NicheNet v1; predicted
CXCL3 (C-X-C motif chemokine 3): listed by NicheNet v1; predicted
CXCL5 (C-X-C motif chemokine 5): listed by NicheNet v1; predicted
CXCL6 (C-X-C motif chemokine 6): listed by NicheNet v1; predicted
CXCL9 (C-X-C motif chemokine 9): listed by NicheNet v1; predicted
Carvedilol: listed by MetaLinksDB; metabolite binding; score 274
Chlorpromazine: listed by MetaLinksDB; metabolite binding; score 267
Ciprofloxacin: listed by MetaLinksDB; metabolite binding; score 282
Clenbuterol: listed by MetaLinksDB; metabolite binding; score 276
Cyclohexylamine: listed by MetaLinksDB; metabolite binding; score 307
D-Mannose: listed by MetaLinksDB; metabolite binding; score 322
Desipramine: listed by MetaLinksDB; metabolite binding; score 280
Dopamine: listed by MetaLinksDB; metabolite binding; score 925
EDN1 (Endothelin-1): listed by NicheNet v1; predicted
EDN2 (Endothelin-2): listed by NicheNet v1; predicted
EDN3 (Endothelin-3): listed by NicheNet v1; predicted
ENPP2 (Autotaxin): listed by Pavlicev 2017
F2 (Prothrombin): listed by NicheNet v1; predicted
Farnesyl pyrophosphate: listed by MEBOCOST; metabolite receptor
GAL (Galanin peptides): listed by NicheNet v1; predicted
GAST (Gastrin): listed by NicheNet v1; predicted
GCG (Pro-glucagon): listed by NicheNet v1; predicted
GHRL (Appetite-regulating hormone): listed by NicheNet v1; predicted
GNRH1 (Progonadoliberin-1): listed by NicheNet v1; predicted
GRP (Gastrin-releasing peptide): listed by NicheNet v1; predicted
Glycine: listed by MetaLinksDB; metabolite binding; score 283
HCRT (Hypocretin neuropeptide precursor): listed by NicheNet v1; predicted
HEBP1 (Heme-binding protein 1): listed by NicheNet v1; predicted
Histamine: listed by MetaLinksDB; metabolite binding; score 935; metabolite activation
INSL5 (Insulin-like peptide INSL5): listed by NicheNet v1; predicted
KISS1 (Metastasis-suppressor KiSS-1): listed by NicheNet v1; predicted
KNG1 (Kininogen-1): listed by NicheNet v1; predicted
LysoPA(16:0/0:0): listed by MetaLinksDB; metabolite binding; score 403
LysoPA(18:1(9Z)/0:0): listed by MetaLinksDB; metabolite activation
MG(0:0/20:4(5Z,8Z,11Z,14Z)/0:0): listed by MetaLinksDB; metabolite binding; score 910
NMB (Neuromedin-B): listed by NicheNet v1; predicted
NMS (Neuromedin-S): listed by NicheNet v1; predicted
NMU (Neuromedin-U): listed by NicheNet v1; predicted
NPB (Neuropeptide B): listed by NicheNet v1; predicted
NPFF (Pro-FMRFamide-related neuropeptide FF): listed by NicheNet v1; predicted
NPS (Neuropeptide S): listed by NicheNet v1; predicted
NPW (Neuropeptide W): listed by NicheNet v1; predicted
NPY (Pro-neuropeptide Y): listed by NicheNet v1; predicted
NTS (Neurotensin/neuromedin N): listed by NicheNet v1; predicted
Norepinephrine: listed by MetaLinksDB; metabolite binding; score 922
Nortriptyline: listed by MetaLinksDB; metabolite binding; score 286
OXT (Oxytocin-neurophysin 1 proprotein): listed by NicheNet v1; predicted
Oxymetazoline: listed by MetaLinksDB; metabolite binding; score 270
PA(16:0/16:0): listed by MetaLinksDB; metabolite binding; score 322
PDYN (Proenkephalin-B): listed by NicheNet v1; predicted
PE(16:0/16:0): listed by MetaLinksDB; metabolite binding; score 322
PENK (Proenkephalin-A): listed by NicheNet v1; predicted
PF4 (Platelet factor 4): listed by NicheNet v1; predicted
PMCH (Pro-MCH): listed by NicheNet v1; predicted
PNOC (Prepronociceptin): listed by NicheNet v1; predicted
POMC (Pro-opiomelanocortin): listed by NicheNet v1; predicted
PPBP (Platelet basic protein): listed by NicheNet v1; predicted
PPY (Pancreatic polypeptide prohormone): listed by NicheNet v1; predicted
PROK1 (Prokineticin-1): listed by NicheNet v1; predicted
PROK2 (Prokineticin-2): listed by NicheNet v1; predicted
PYY (Peptide YY): listed by NicheNet v1; predicted
Palmitic acid: listed by MetaLinksDB; metabolite binding; score 945; metabolite activation
Polyoxyethylene 40 monostearate: listed by MetaLinksDB; metabolite binding; score 287
Prazosin: listed by MetaLinksDB; metabolite binding; score 366
Prostaglandin E1: listed by MetaLinksDB; metabolite binding; score 271
Prostaglandin E2: listed by MetaLinksDB; metabolite binding; score 928
QRFP (Orexigenic neuropeptide QRFP): listed by NicheNet v1; predicted
RLN3 (Relaxin-3): listed by NicheNet v1; predicted
Retinal: listed by MetaLinksDB; metabolite binding; score 322
SAA1 (Serum amyloid A-1 protein): listed by NicheNet v1; predicted
SST (Somatostatin): listed by NicheNet v1; predicted
Serotonin: listed by MetaLinksDB; metabolite binding; score 928
TAC1 (Protachykinin-1): listed by NicheNet v1; predicted
TAC3 (Tachykinin-3): listed by NicheNet v1; predicted
TRH (Pro-thyrotropin-releasing hormone): listed by NicheNet v1; predicted
Tamsulosin: listed by MetaLinksDB; metabolite binding; score 325
Thioproperazine: listed by MetaLinksDB; metabolite binding; score 275
Thromboxane A2: listed by MetaLinksDB; metabolite inhibition; score 921
Thymidine: listed by MetaLinksDB; metabolite binding; score 205
Trazodone: listed by MetaLinksDB; metabolite binding; score 209
Trehalose: listed by MetaLinksDB; metabolite binding; score 322
UTS2 (Urotensin-2): listed by NicheNet v1; predicted
UTS2B (Urotensin-2B): listed by NicheNet v1; predicted
Uridine 5'-diphosphate: listed by MetaLinksDB; metabolite binding; score 917
Valsartan: listed by MetaLinksDB; metabolite binding; score 417; metabolite activation
XCL1 (Lymphotactin): listed by NicheNet v1; predicted
XCL2 (Cytokine SCM-1 beta): listed by NicheNet v1; predicted
beta-Ionone: listed by MetaLinksDB; metabolite binding; score 322

Receptor: LPAR2
Protein name: Lysophosphatidic acid receptor 2